Organism: Homo sapiens
Source: CollecTRI2
Regulator class: DNA-binding transcription factor
Content: signed links from curated resources and from text mining of abstracts (ExTRI2); counts in brackets are statements of an increase or a decrease

Activated targets (15):
- MYC (MYC proto-oncogene, bHLH transcription factor): ExTRI2 (3 up, 0 down); PMID 28068638, 26846213, 34494941, 29634928
- SHH (sonic hedgehog signaling molecule): ExTRI2; PMID 28548041
- MUC16 (mucin 16, cell surface associated): ExTRI2; PMID 37831472
- GLI1 (GLI family zinc finger 1): ExTRI2; PMID 28548041, 26846213
- RB1 (RB transcriptional corepressor 1): ExTRI2; PMID 28915588
- CEACAM3 (CEA cell adhesion molecule 3): ExTRI2; PMID 37831472
- PTCH1 (patched 1): ExTRI2; PMID 28548041
- MYCN (MYCN proto-oncogene, bHLH transcription factor): ExTRI2 (2 up, 0 down); PMID 34110923
- CCND1 (cyclin D1): ExTRI2 (2 up, 0 down); PMID 28915588, 28068638
- CTNNB1 (catenin beta 1): ExTRI2 (2 up, 0 down); PMID 28068638, 26846213, 34494941
- MMP2 (matrix metallopeptidase 2): ExTRI2; PMID 28915588
- VEGFA (vascular endothelial growth factor A): ExTRI2; PMID 29943836
- CLDN5 (claudin 5): ExTRI2; PMID 30305135
- OCLN (occludin): ExTRI2; PMID 30305135
- TJP1 (tight junction protein 1): ExTRI2; PMID 30305135

Repressed targets (1):
- DCTN6 (dynactin subunit 6): ExTRI2 (0 up, 2 down); PMID 28915588

Targets with no sign in the literature, given a positive sign by the database's default rules (1):
- SKP2 (S-phase kinase associated protein 2): ExTRI2; PMID 26846213

Regulator: FOXR2 (forkhead box R2)
